Organism: Clostridium perfringens (strain 13 / Type A)

Sub-pathway: AMP from ADP
Step 1 of 1: Adenylate kinase, gene adk (CPE2384), UniProt Q8XHU4, EC 2.7.4.3
  AMP + ATP = 2 ADP [RHEA:12973]
  Location: Cytoplasm
  Function: Catalyzes the reversible transfer of the terminal phosphate group between ATP and AMP. Plays an important role in cellular energy homeostasis and in adenine nucleotide metabolism.
  Evidence for the pathway: by sequence model

Sub-pathway: AMP from adenine
Step 1 of 1: Adenine phosphoribosyltransferase, gene apt (CPE1939), UniProt Q8XJ22, EC 2.4.2.7
  AMP + diphosphate = 5-phospho-alpha-D-ribose 1-diphosphate + adenine [RHEA:16609]
  Location: Cytoplasm
  Function: Catalyzes a salvage reaction resulting in the formation of AMP, that is energically less costly than de novo synthesis.
  Evidence for the pathway: by sequence model

Pathway: AMP biosynthesis via salvage pathway (purine metabolism) in Clostridium perfringens (strain 13 / Type A).
